Organism: Escherichia coli K-12
Assembly: 21-mer

Components:
1. groEL (Chaperonin GroEL, UniProt P0A6F5), 14 copies
2. groES (Co-chaperonin GroES, UniProt P0A6F9), 7 copies

PDB structures: 1SVT, 1PCQ
EMDB maps: 2325
Evidence: physical interaction evidence used in manual assertion (ECO:0000353); intact:EBI-1039873
References: PMID 15313620, PMID 14517228

Complex: GroEL-GroES complex
Complex Portal accession: CPX-2113
Also called: GroEL/ES chaperonin system; CH10-CH60 complex

Member of the chaperonin class of molecular chaperones required for the ATP-driven assisted folding of many proteins. Direct contact between substrate proteins and the C-terminal tails of the GroEL subunits helps prevent premature substrate protein escape during encapsulation. Encapsulation seals the GroEL cavity and results in the release of the substrate protein into an enlarged GroEL-GroES chamber. Protein folding is initiated by a conformational shift within the GroEL-GroES complex. Hydrolysis of ATP and binding of a new substrate protein to the opposite cavity sends an allosteric signal causing GroES and the encapsulated protein to be released into the cytosol.

Properties: GroEL is a tetradecamer of 57 kDa subunits, arranged as two stacked, seven-membered rings, each containing a large, solvent-filled cavity. The cavity-facing surface of the apical domain of each subunit is lined with hydrophobic amino acids that tightly bind substrates. Efficient folding of proteins requires encapsulation of the nonnative substrate protein within a cavity formed by GroEL plus the smaller, ring-shaped, heptameric cochaperonin GroES. MW = 57 kD (monomer)

Gene Ontology: GroEL-GroES complex (GO:1990220); ATP binding (GO:0005524); ATPase activity (GO:0016887); protein folding chaperone (GO:0044183); protein folding (GO:0006457)